NEK3 (NIMA (never in mitosis gene a)-related kinase 3)
Signalling relations curated in SPIKE. Organism: Homo sapiens.

Interacts with: VAV2 (Y2H) [PMID 17145710]; PRLR (Y2H) [PMID 17145710]